Curated chemical-gene interactions, Comparative Toxicogenomics Database
Organism: organism not stated

The compound results in decreased activity of protein:
- CYP2C19, CYP2C9 (PMID 16556082)
- CYP3A4 (PMID 12388057)

The compound results in increased activity of protein:
- AHR, NR1I2 (PMID 28390928)

The compound results in increased expression of mRNA:
- AHR, NR1I2 (PMID 28390928)

The compound results in decreased expression of protein:
- GLI1 (PMID 24094913)

The compound analog results in decreased glycosylation of protein:
- KDR (PMID 21936514)

Interactions in context:
- [the compound binds to and results in increased activity of AHR protein] which results in increased expression of CYP1A1 mRNA (PMID 17283379)
- [Arsenic Trioxide co-treated with the compound] results in decreased expression of BCL2 (PMID 27784375)
- [Arsenic Trioxide co-treated with the compound] results in decreased expression of CCND1 (PMID 27784375)
- the compound inhibits the reaction [NR1I2 protein results in increased expression of CYP3A4 mRNA] (PMID 19954708)
- [Arsenic Trioxide co-treated with the compound] results in decreased expression of GLI1 mRNA (PMID 27784375)
- [Arsenic Trioxide co-treated with the compound] results in decreased expression of GLI1 protein (PMID 27784375)
- the compound binds to and results in decreased activity of SMO protein (PMID 24094913)

Effects on cell and tissue processes:
- the compound results in increased negative regulation of intracellular signal transduction, in Cell Line, Tumor (PMID 24094913)
- the compound results in increased positive regulation of apoptotic process, in Cell Line, Tumor (PMID 24094913)

Compound: Itraconazole (MeSH D017964)
